# 50S ribosomal protein L18 (rplR, b3304, UniProt P0C018)

Organism: Escherichia coli K-12 MG1655
General function: translation
Specific function: This is one of the proteins that mediates the attachment of the 5S rRNA subcomplex onto the large ribosomal subunit where it forms part of the central protuberance. Binds stably to 5S rRNA; increases binding abilities of L5 in a cooperative fashion; both proteins together confer 23S rRNA binding. The 5S rRNA and some of its associated proteins might help stabilize positioning of ribosome-bound tRNAs.

## Gene Ontology
Function: cytosolic large ribosomal subunit; rRNA binding; structural constituent of ribosome; translation